A KEGG ortholog group

Pathways:
- Peptidoglycan biosynthesis (map00550)
- Metabolic pathways (map01100)
- beta-Lactam resistance (map01501)

Functional classification:
- KEGG Orthology (KO) > Brite Hierarchies > Protein families: metabolism > Peptidoglycan biosynthesis and degradation proteins
- Peptidoglycan biosynthesis and degradation proteins > Peptidoglycan biosynthesis and degradation > DD-Transpeptidase (Class B PBP)

This ortholog is penicillin-binding protein.
KEGG ortholog K18149
Symbol: pbp5, pbp4, pbp3

Cross-references:
- COG: COG0768
- GO: 0008658

References:
- Galloway-Pena JR et al. Analysis of PBP5 of early U.S. isolates of Enterococcus faecium: sequence variation alone does not explain increasing ampicillin resistance over time. Antimicrob Agents Chemother 55:3272-7 (2011) doi:10.1128/AAC.00099-11
- Ono S et al. Mechanisms of resistance to imipenem and ampicillin in Enterococcus faecalis. Antimicrob Agents Chemother 49:2954-8 (2005) doi:10.1128/AAC.49.7.2954-2958.2005
- Piras G et al. Cloning and sequencing of the low-affinity penicillin-binding protein 3r-encoding gene of Enterococcus hirae S185: modular design and structural organization of the protein. J Bacteriol 175:2844-52 (1993) PMID:8491705
